Reaction: (4R,7R)-4-Isopropenyl-7-methyl-2-oxo-oxepanone <-> (3R)-6-Hydroxy-3-isopropenyl-heptanoate (SABIO-RK)